Pathway figure: The role of Sag in regulation of KrasG12D-induced papillomagenesis
Paper: Erbin is a novel substrate of the Sag-βTrCP E3 ligase that regulates KrasG12D-induced skin tumorigenesis. Chuan-Ming Xie, et al. J Cell Biol. 2015 Jun 8;209(5):721-738. PMC4460146, F10
Possible Homo sapiens genes, matched automatically to the figure's text: SAG, SKP1, CUL1, KRAS, ERBIN

Caption: Model of the role of Sag in regulation of KrasG12D-induced papillomagenesis. Under Sag+/+ conditions, Kras activation initiates the MAPK signaling pathway to generate high levels of ROS, which block mTORC1 activity to induce autophagy and senescence in a subset of keratinocytes, delaying the process of skin papilloma formation. Upon Sag deletion, Sag substrates, Erbin, and Nrf2 accumulate. Increased Erbin binds to Sur8 to block Kras–Raf signaling, leading to reduced ROS production, whereas increased Nrf2 causes transcriptional activation of several antioxidant proteins () to scavenge ROS. Reduced ROS relieves mTORC inactivation to block autophagy and senescence, leading to an accelerated papillomagenesis with a much shortened latent period and increased incidence.
